Pathway figure: Diabetic ulcer healing mediated by ADSC-Exos
Paper: Adipose-derived stem cell exosomes: from functional mechanisms to clinical translation in diabetic foot ulcer management. Xintong Zhong, et al. Front Endocrinol (Lausanne). 2026 May 29;17(NA). PMC13259739, F2
Candidate Homo sapiens genes, from OCR of the figure and alias matching: VEGFA, VEGFB, VEGFC, VEGFD, PGF, SMAD1, SMAD4, SMAD5, SMAD6, SMAD7, SMAD9, SMAD2, SMAD3, TGFB1, TGFB2, TGFB3, COL6A1, COL6A2, COL6A3, COL6A5, COL6A6, COL7A1, COL8A1, COL8A2, COL9A1, COL9A2, COL9A3, COL10A1, COL11A1, COL11A2, COL12A1, COL13A1, COL14A1, COL15A1, COL16A1, COL17A1, COL18A1, COL19A1, COL20A1, COL21A1, COL22A1, COL23A1, COL24A1, COL25A1, COL26A1, COL27A1, COL28A1, COL1A1, COL1A2, COL4A1, COL4A2, COL4A3, COL4A4, COL4A5, COL4A6, COL5A1, COL5A2, COL5A3, TNF, IL1A, IL1B, IL10

Caption: Mechanism of diabetic ulcer healing mediated by ADSC-Exos. The upper panel depicts the clinical translation workflow: human adipose-derived stem cells (ADSCs) are extracted to isolate ADSC-derived exosomes (ADSC-Exos), followed by advanced delivery and optimization (e.g., via targeted hydrogel scaffolding)for the treatment of diabetic foot ulcers. The lower panel illustrates how ADSC-Exos accelerate wound healing through coordinated multi-cellular actions and the delivery of diverse functional cargoes. These mechanisms involve reactive oxygen species (ROS) scavenging to alleviate oxidative stress and continuous interventions across three distinct healing phases (1): Inflammatory phase: ADSC-Exos modulate the inflammatory microenvironment by driving macrophage polarization from the pro-inflammatory M1 to the anti-inflammatory M2 phenotype, decreasing TNF-α and IL-1β while increasing IL-10 levels. (2)Proliferative phase: ADSC-Exos promote angiogenesis in endothelial cells by upregulating VEGF, thereby enhancing capillary formation. (3) Remodeling phase: ADSC-Exos stimulate the proliferation and migration of fibroblasts and keratinocytes via the regulation of the TGF-β/SMAD signaling pathway. This orchestrated regulation facilitates the formation of a regulated collagen matrix while suppressing excessive fibrosis to achieve high-quality healing. (Schematic created with Adobe Illustrator). ADSCs, adipose-derived stem cells; Exos, exosomes; ROS, reactive oxygen species; TNF-α, tumor necrosis factor-alpha; IL, interleukin; VEGF, vascular endothelial growth factor; TGF-β, transforming growth factor-beta
